Pathway figure: Model depicting the molecular underpinnings of lamin B2 origin licensing
Paper: The epigenetic control of E-box and Myc-dependent chromatin modifications regulate the licensing of lamin B2 origin during cell cycle. Manickavinayaham Swarnalatha, et al. Nucleic Acids Res. 2012 Oct;40(18):9021-9035. PMC3467044, F9
Text mining of the figure suggests these Homo sapiens genes: TET2, TDG, ORC2, MYC, CDC6, CDT1, ME3

Caption: Model depicting the molecular underpinnings of lamin B2 origin licensing. Cell cycle regulated active DNA demethylation involves TET2 and TDG pathway that signals the occupancy of c-Myc to demethylated E-box during early G1 phase. The subsequent Myc-dependent cross talk of histone modifications during mid G1 phase favors the remodeling of nucleosomes at the origin and specifies its licensing by facilitating the loading of MCM proteins.
